superpathway of carotenoid biosynthesis in plants (part 1 of 2)

Organisms with evidence: Solanum tuberosum, Lactuca sativa romaine, Capsicum annuum
Source: PlantCyc 17.0

Reactions in order (part 1 of 2):
[neoxanthin biosynthesis]
1. violaxanthin <=> trans-neoxanthin (EC 5.3.99.9; RXN1F-155)
   enzyme: neoxanthin synthase non-catalytic putative component [Arabidopsis thaliana], encoded by ABA4 (AT1G67080); located in chloroplast membrane; evidence: PMID 17470058. Note: The ABA4 protein appears to play a role in trans-neoxanthin production based on analyses of aba4 mutants. However, attempts to demonstrate enzymatic activity for ABA4 in vitro were unsuccessful, and ABA4 does not possess any known enzymatically active domains. It is therefore possible that ABA4 does not directly catalyze the formation of trans-neoxanthin, or perhaps additional accessory proteins must interact with ABA4 to allow it to function in vitro. ABA4 does have four predicted transmembrane helices that indicate some potential structural similarity between ABA4 and the rhodopsin apoprotein which binds to the structurally-related compound 11-cis-Retinal, and aba4 mutants have elevated levels of "trans-violaxanthin and cis-violaxanthin, as well as reduced levels of "trans-neoxanthin and cis-neoxanthin. Conversely, overexpression of ABA4 increases the levels of trans-neoxanthin and cis-neoxanthin. Nevertheless, no evidence of catalytic activity for ABA4 has been detected thus far. ABA4 transcripts are expressed throughout Arabidopsis plants and do not change appreciably in response to drought stress, but mutant analyses indicate that ABA4 may play a role in protecting plants from water deficits. Proteins similar to ABA4 have been identified by sequence homology in other plants and they all seem to possess chloroplast signal peptides. Putative orthologs in cyanobacteria that lack a signal peptide have also been found. Further work will be required to determine if any of these proteins have neoxanthin synthase activity alone or in a novel enzymatic complex.
   enzyme: neoxanthin synthase [Solanum lycopersicum], encoded by NSY; evidence: PMID 11029576. Note: The lycopene ε-cyclase found in Solanum lycopersicum was recombinantly expressed into Escherichia coli and shown to convert violaxanthin into two isomeric carotenoids: trans-neoxanthin and 9'-cis-neoxanthin. In addition, the protein's function was further analyzed by transiently expressing the gene in Nicotiana benthamiana leaves: after 14 days the pigment composition showed an increase in trans-neoxanthin and decrease amount of violaxanthin, consistent with neoxanthin synthase activity.
   enzyme: neoxanthin synthase [Solanum tuberosum], encoded by NYS; evidence: PMID 11029576. Note: A cDNA clone was isolated from tomato tissues. The cDNA was recombinantly expressed in E.coli and recombinant protein shows close similarity with lycopene cyclase and capsanthin synthase. The enzyme catalyzes the conversion of violaxanthin to neoxanthin. in vitro experiments of transient expression in tobacco leaves showed an increase of the neoxanthin and decrease of violaxanthin. Neoxanthin synthase appears to be descedent from the lycopene synthase enzyme.
2. trans-neoxanthin => 9'-cis-neoxanthin (EC 5.2.1; RXN-8074)
   no enzyme is linked to this step in the database
[violaxanthin, antheraxanthin and zeaxanthin interconversion]
3. antheraxanthin + L-ascorbate => zeaxanthin + dehydroascorbate + H2O (EC 1.10.99.3; RXN-7985)
   enzyme: antheraxanthin deepoxidase [Arabidopsis thaliana], encoded by AT1G08550; located in chloroplast thylakoid; evidence: PMID 10588066, 9668132. Note: Mutant analysis and subsequent cloning of the NPQ1 gene indicates the gene encodes a violaxanthin de-epoxidase.
   enzyme: antheraxanthin de-epoxidase [Lactuca sativa], encoded by VDE1; inhibited by L-dithiothreitol; located in chloroplast thylakoid; evidence: PMID 8742341, 8692813. Note: The enzyme has been purified from lettuce. The enzyme is located in the thylakoid lumen under neutral pH and remains inactive. Under high light the photosynthetic proton pump increases the acidity of the lumen and the enzyme becomes membrane bound and activated. The violaxanthin de-epoxidase enzyme activity specifically requires ascorbate as the reductant. The Km for ascorbate is 4.4 mM, and the Km for violaxanthin is 0.352 uM. The optimum pH is 5.2.
   follows step 4
4. zeaxanthin + 2 reduced ferredoxin [iron-sulfur] cluster + 2 H+ + dioxygen => antheraxanthin + 2 oxidized ferredoxin [iron-sulfur] cluster + H2O (EC 1.14.13.90; RXN-7978)
   enzyme: zeaxanthin epoxidase [Chlamydomonas reinhardtii], encoded by Cre02.g082550; evidence: PMID 12237386, 12671093. Note: NPQ2 was originally identified through a screen for mutants with altered nonphotochemical quenching. Its identity as a zeaxanthin epoxidase (ZEP) was confirmed when several npq2 mutant alleles were recovered in a suppressor screen and then, along with the original insertional mutation, were mapped to a locus encoding this enzyme. The JGI v.4.3 annotation of the genome included an incorrect (677-amino acid) version of the NPQ2 protein sequence. The corrected version of the gene and protein included in the JGI v.5.3 version of the genome describe a 763-amino-acid protein at Phytozome.
   enzyme: zeaxanthin epoxidase [Capsicum annuum], encoded by ABA2; evidence: PMID 8910532. Note: The pepper zeaxanthin epoxidase cDNA was expressed in E.coli and the enzyme activity was assayed subsequently. The recombinant protein did not directly accept NADPH for epoxidation of cyclohexenyl carotenoids, nor did it operate according to a peroxygenase-based mechanism. Instead, the reducing power of NADPH was transferred to the epoxidase via reduced ferredoxin as shown by reconstitution of epoxidase activity in the presence of NADPH, ferredoxin oxidoreductase, and ferredoxin.
   enzyme: zeaxanthin epoxidase [Arabidopsis thaliana], gene not recorded; located in chloroplast thylakoid; evidence: PMID 11779861, 11058750. Note: The epoxidation reaction of the xanthophyll cycle consists of the conversion of zeaxanthin to antheraxanthin and violaxanthin and is carried out by the zeaxanthin epoxidase. The isolated cDNA for this enzyme from tobacco was used to identify potential epoxidases of other plants. The cDNA of Arabidopsis thaliana (GenBank CAB41869) shows strong sequence homology to lipocalin proteins including the zeaxanthin epoxidase. It has been demonstrated that in Arabidopsis plants defective in osmotic stress-regulated gene induction the LOS6/ABA1 gene encodes a zeaxanthin epoxidase that functions in ABA biosynthesis.
   enzyme: zeaxanthin epoxidase [Nicotiana plumbaginifolia], encoded by ABA2; evidence: PMID 8665840. Note: Analysis of the aba2 mutant indicates the zeaxanthin epoxidase is impaired. Subsequent cDNA cloning of aba2 and expression in E.coli confirmed the zeaxanthin epoxidase enzyme activity of ABA2.
   enzyme: zeaxanthin epoxidase [Solanum lycopersicum], encoded by ZE
5. violaxanthin + L-ascorbate => antheraxanthin + dehydroascorbate + H2O (EC 1.10.99.3; RXN-7984)
   enzyme: violaxanthin de-epoxidase [Solanum lycopersicum], encoded by VDE. Note: A tomato (Lycopersicon esculentum) violaxanthin de-epoxidase gene (LeVDE) was isolated. The deduced amino acid A cDNA clone was isolated from tomato tissues. The overexpression of VDE increased the function of the xanthophyll cycle and alleviated photoinhibition of PSII and PSI in tomato during high light and chilling stress with low irradiance [PMID 19767125].
   enzyme: violaxanthin deepoxidase [Arabidopsis thaliana], encoded by AT1G08550; located in chloroplast thylakoid; evidence: PMID 10588066, 9668132. Note: Mutant analysis and subsequent cloning of the NPQ1 gene indicates the gene encodes a violaxanthin de-epoxidase.
   enzyme: violaxanthin de-epoxidase [Lactuca sativa], encoded by VDE1; inhibited by L-dithiothreitol; located in chloroplast thylakoid; evidence: PMID 8742341, 8692813. Note: The enzyme has been purified from lettuce. The enzyme is located in the thylakoid lumen under neutral pH and remains inactive. Under high light the photosynthetic proton pump increases the acidity of the lumen and the enzyme becomes membrane bound and activated. The violaxanthin de-epoxidase enzyme activity specifically requires ascorbate as the reductant. The Km for ascorbate is 4.4 mM, and the Km for violaxanthin is 0.352 uM. The optimum pH is 5.2.
   follows step 6
6. antheraxanthin + 2 reduced ferredoxin [iron-sulfur] cluster + 2 H+ + dioxygen => violaxanthin + 2 oxidized ferredoxin [iron-sulfur] cluster + H2O (EC 1.14.13.90; RXN-7979)
   enzyme: antheraxanthin epoxidase [Capsicum annuum], encoded by ABA2; evidence: PMID 8910532. Note: The pepper zeaxanthin epoxidase cDNA was expressed in E.coli and the enzyme activity was assayed subsequently. The recombinant protein did not directly accept NADPH for epoxidation of cyclohexenyl carotenoids, nor did it operate according to a peroxygenase-based mechanism. Instead, the reducing power of NADPH was transferred to the epoxidase via reduced ferredoxin as shown by reconstitution of epoxidase activity in the presence of NADPH, ferredoxin oxidoreductase, and ferredoxin.
   enzyme: antheraxanthin epoxidase [Arabidopsis thaliana], gene not recorded; located in chloroplast thylakoid; evidence: PMID 11779861, 11058750. Note: The epoxidation reaction of the xanthophyll cycle consists of the conversion of zeaxanthin to antheraxanthin and violaxanthin and is carried out by the zeaxanthin epoxidase. The isolated cDNA for this enzyme from tobacco was used to identify potential epoxidases of other plants. The cDNA of Arabidopsis thaliana (GenBank CAB41869) shows strong sequence homology to lipocalin proteins including the zeaxanthin epoxidase. It has been demonstrated that in Arabidopsis plants defective in osmotic stress-regulated gene induction the LOS6/ABA1 gene encodes a zeaxanthin epoxidase that functions in ABA biosynthesis.
   enzyme: antheraxanthin epoxidase [Nicotiana plumbaginifolia], encoded by ABA2; evidence: PMID 8665840. Note: Analysis of the aba2 mutant indicates the zeaxanthin epoxidase is impaired. Subsequent cDNA cloning of aba2 and expression in E.coli confirmed the zeaxanthin epoxidase enzyme activity of ABA2.
   follows step 4
[zeaxanthin biosynthesis]
7. β-carotene + dioxygen + 2 reduced ferredoxin [iron-sulfur] cluster + 2 H+ => β-cryptoxanthin + H2O + 2 oxidized ferredoxin [iron-sulfur] cluster (EC 1.14.99.-; RXN-8025)
   enzyme: /β-carotene 3-hydroxylase [Haematococcus lacustris], encoded by CRTZ; inhibited by ellipticine; evidence: PMID 10524195, 11445069. Note: An E. coli transformant being able to produce β-carotene due to hosting carotenoid genes from the gram-negative bacteria Erwinia uredovora was utilized as an expression system for cDNA's isolated from cysts of Haematococcus pluvialis. A cDNA (CRTZ) was identified from a Haematococcus cyst cDNA library utilizing the β-carotene hydroxylase from Arabidopsis thaliana as screen probe. CRTZ was cloned and expressed in the genetic engineered E. coli strain and shown to encode a β-carotene 3,3'-hydroxylase catalyzing the symmetric hydroxylation of the 3- and 3'-positions of the β-ionone rings of canthaxanthin and adonirubin yielding adonirubin and 3S,3'S-astaxanthin, respectively. In addition, the CRTZ encoded β-carotene hydroxylase was able to accept all-trans-β-carotene forming β-cryptoxanthin and after further hydroxylation at the 3'-position zeaxanthin. The expression of CRTZ which occurs only in stress-induced cyst cells of Haematococcus pluvialis supports the view that the bifunctional β-carotene 3,3'-hydroxylase is involved in the making of 3S,3'S-astaxanthin. The exact mechanism of the reactions have not yet been fully elucidated but the requirement of oxygen, reduction equivalents and the complete abolishment of 3S,3'S-astaxanthin production when a cytochrome P450 specific inhibitor was used and only canthaxanthin accumulated strongly indicates the involvement of a cytochrome P450 dependent hydroxylase.
   enzyme: β carotene hydroxylase [Chlamydomonas reinhardtii], encoded by CHYB (CHLREDRAFT_164400); evidence: PMID 17932292, 15849308. Note: β carotene hydroxylase MapMan: 16.1.4 secondary metabolism.isoprenoids.carotenoids
   enzyme: β-ring hydroxylase [Arabidopsis thaliana], encoded by β-OHase 2 (AT5G52570); evidence: PMID 12782726, 11587509. Note: A second Arabidopsis thaliana β-hydroxylase shares 70% identity with the β-zeacarotene hydroxylase [multifunctional] previously identified. The gene was isolated and expressed in recombinant E. coli strains engineered to accumulate β- or ε-carotenes: in a β-carotene-accumulating background, the β-hydroxylase 2 cDNA produced 90% zeaxanthin and 6% of β-cryptoxanthin intermediate; in an ε-carotene-accumulating background (δ-carotene), the cDNA produced only small amounts (<6%) of the hydroxylated product: ε,ψ-carotene-3-ol. The enzyme was not tested for its ability to hydroxylase α-carotene, but it is hypothesized that it can perform this activity. Moreover, mutants deficient in the production of this enzyme were isolated and shown to be defective in the production of β-ring hydroxylated carotenoids. The mere depletion of one gene does not suffice to abolish the activity as a degree of genetic redundancy was observed for this activity.
   enzyme: β-ring hydroxylase [Arabidopsis thaliana], gene not recorded; located in plastid; evidence: PMID 12782726, 8798688. Note: A cDNA encoding the β-carotene hydroxylase was isolated from Arabidopsis thaliana and its function verified by functional complementation in E. coli. The enzyme specifically acted on the β-ring of the carotenoids forming β-cryptoxanthin and subsequently zeaxanthin from β-carotene. The enzyme was also shown to catalyze the hydroxylation of the monocyclic β-zeacarotene. In an ε-carotene-accumulating background (δ-carotene), the cDNA produced only small amounts of the hydroxylated product: ε,ψ-carotene-3-ol. The enzyme was not tested for its ability to hydroxylase α-carotene, but it is hypothesized that it can perform this activity. It has been suggested that the protein might form a homodimer. Moreover, mutants deficient in the production of this enzyme were isolated and shown to be defective in the production of β-ring hydroxylated carotenoids. The mere depletion of one gene does not suffice to abolish the activity as a degree of genetic redundancy was observed for this activity.
8. β-cryptoxanthin + dioxygen + 2 reduced ferredoxin [iron-sulfur] cluster + 2 H+ => zeaxanthin + H2O + 2 oxidized ferredoxin [iron-sulfur] cluster (EC 1.14.99.-; RXN-8026)
   enzyme: β-cryptoxanthin 3'-hydroxylase [Haematococcus lacustris], encoded by CRTZ; inhibited by ellipticine; evidence: PMID 10524195, 11445069. Note: An E. coli transformant being able to produce β-carotene due to hosting carotenoid genes from the gram-negative bacteria Erwinia uredovora was utilized as an expression system for cDNA's isolated from cysts of Haematococcus pluvialis. A cDNA (CRTZ) was identified from a Haematococcus cyst cDNA library utilizing the β-carotene hydroxylase from Arabidopsis thaliana as screen probe. CRTZ was cloned and expressed in the genetic engineered E. coli strain and shown to encode a β-carotene 3,3'-hydroxylase catalyzing the symmetric hydroxylation of the 3- and 3'-positions of the β-ionone rings of canthaxanthin and adonirubin yielding adonirubin and 3S,3'S-astaxanthin, respectively. In addition, the CRTZ encoded β-carotene hydroxylase was able to accept all-trans-β-carotene forming β-cryptoxanthin and after further hydroxylation at the 3'-position zeaxanthin. The expression of CRTZ which occurs only in stress-induced cyst cells of Haematococcus pluvialis supports the view that the bifunctional β-carotene 3,3'-hydroxylase is involved in the making of 3S,3'S-astaxanthin. The exact mechanism of the reactions have not yet been fully elucidated but the requirement of oxygen, reduction equivalents and the complete abolishment of 3S,3'S-astaxanthin production when a cytochrome P450 specific inhibitor was used and only canthaxanthin accumulated strongly indicates the involvement of a cytochrome P450 dependent hydroxylase.
   enzyme: β carotene hydroxylase [Chlamydomonas reinhardtii], encoded by CHYB (CHLREDRAFT_164400); evidence: PMID 17932292, 15849308. Note: β carotene hydroxylase MapMan: 16.1.4 secondary metabolism.isoprenoids.carotenoids
   enzyme: β-ring hydroxylase [Arabidopsis thaliana], encoded by β-OHase 2 (AT5G52570); evidence: PMID 12782726, 11587509. Note: A second Arabidopsis thaliana β-hydroxylase shares 70% identity with the β-zeacarotene hydroxylase [multifunctional] previously identified. The gene was isolated and expressed in recombinant E. coli strains engineered to accumulate β- or ε-carotenes: in a β-carotene-accumulating background, the β-hydroxylase 2 cDNA produced 90% zeaxanthin and 6% of β-cryptoxanthin intermediate; in an ε-carotene-accumulating background (δ-carotene), the cDNA produced only small amounts (<6%) of the hydroxylated product: ε,ψ-carotene-3-ol. The enzyme was not tested for its ability to hydroxylase α-carotene, but it is hypothesized that it can perform this activity. Moreover, mutants deficient in the production of this enzyme were isolated and shown to be defective in the production of β-ring hydroxylated carotenoids. The mere depletion of one gene does not suffice to abolish the activity as a degree of genetic redundancy was observed for this activity.
   enzyme: β-ring hydroxylase [Arabidopsis thaliana], gene not recorded; located in plastid; evidence: PMID 12782726, 8798688. Note: A cDNA encoding the β-carotene hydroxylase was isolated from Arabidopsis thaliana and its function verified by functional complementation in E. coli. The enzyme specifically acted on the β-ring of the carotenoids forming β-cryptoxanthin and subsequently zeaxanthin from β-carotene. The enzyme was also shown to catalyze the hydroxylation of the monocyclic β-zeacarotene. In an ε-carotene-accumulating background (δ-carotene), the cDNA produced only small amounts of the hydroxylated product: ε,ψ-carotene-3-ol. The enzyme was not tested for its ability to hydroxylase α-carotene, but it is hypothesized that it can perform this activity. It has been suggested that the protein might form a homodimer. Moreover, mutants deficient in the production of this enzyme were isolated and shown to be defective in the production of β-ring hydroxylated carotenoids. The mere depletion of one gene does not suffice to abolish the activity as a degree of genetic redundancy was observed for this activity.
[trans-lycopene biosynthesis II (oxygenic phototrophs and green sulfur bacteria)]
9. 2 geranylgeranyl pyrophosphate => prephytoene pyrophosphate + pyrophosphate (EC 2.5.1.32; 2.5.1.32-RXN)
   enzyme: prephytoene synthase [Arabidopsis thaliana], encoded by PSY (AT5G17230); evidence: PMID 8016277, 9351247, 12805607. Note: Phytoene synthase (PSY) catalyzes the committed step to carotenoids. The enzyme converts all-trans-geranyl-geranyl diphosphate, produced by the upstream methylerythritol phosphate pathway and geranylgeranyl pyrophosphate synthase, to 15-cis-phytoene. A cDNA encoding phytoene synthase (PSY) was isolated from Arabidopsis thaliana based on the PSY1 cDNA of tomato. Phytoene synthase catalyzes the dimerization of two molecules of geranylgeranyl pyrophosphate to phytoene. The PSY gene was overexpressed in Arabidopsis seedlings resulting in a significant increase of one the phytoene successor intermediate β-carotene. It has been demonstrated in phytochrome mutants of Arabidopsis thaliana that the expression of PSY is under the control of phytochrome.
   enzyme: prephytoene diphosphate synthase [Zea mays], encoded by PSY1 (GRMZM2G300348); evidence: PMID 12354969, 8722797, 15793573. Note: The PSY1 gene of maize (originally named Y1 for the phenotype of yellow endosperm) was the first carotenoid biosynthetic gene isolated from a monocotyledonous plant, although its exact function was not known at the time. The gene was subsequently sequenced and found to encode phytoene synthase. The cDNA was later stably transformed, along with several homologous genes from other organisms, into inherently carotenogenic maize callus, and the performance of the various PSY genes was estimated in terms of both the absolute amounts of carotenoid produced and in the proportion of highly colored calli. The Maize gene was found to be the most efficacious, with a high carotenoid content, and was thus chosen to be used in the construction of an improved Golden Rice strain (β-carotene-producing rice).
   enzyme: prephytoene diphosphate synthase [Narcissus pseudonarcissus], encoded by PSY; located in thylakoid membrane; evidence: PMID 8953242, 8653112, 9288918, 10634784. Note: A cDNA encoding phytoene synthase was cloned from a Narcissus pseudonarcissus flower cDNA library, and the corresponding protein was overexpressed in insect cells using the baculovirus lipofection system. The protein contains an N-terminal transit peptide, and a version in which that sequence has been removed had a much higher activity than the full-length enzyme. The shortened form bound quantitatively to lipid bilayers, and required galactolipids for catalytic activity. Antibodies raised against the recombinant enzyme revealed the presence of two distinct forms of the protein in the cells - a membrane-bound active form and a soluble inactive form, present in the chromoplast stroma. The soluble form forms a protein complex that also conrtains a 70-kDa heat-shock-protein (Hsp70) protein. The soluble form can associate with protein-free liposomal membranes made from chromoplast lipids, and upon addition of FAD becomes active. Once activated, FAD is not required for continuing activity. In a different study the cDNA was cloned and used for in vitro transcription and translation. The recombinant protein was imported into isolated pea chloroplasts, resulting in its truncation by 3kD, and its localization was studied. It was shown that upon import the protein binds specifically to thylakoid membranes. It has been suggested that phytoene synthase form a complex with phytoene desaturase in the stroma prior to binding to the membranes. In a later study, the gene was cloned into rice, as part of engineering an β-carotene synthetic pathway into the rice endosperm (the resulting strain known as Golden Rice).
   enzyme: phytoene synthase [Chlamydomonas reinhardtii], encoded by g1866.t1
10. prephytoene pyrophosphate => 15-cis-phytoene + pyrophosphate (EC 2.5.1.32; RXNARA-8002)
   enzyme: phytoene synthase [Arabidopsis thaliana], encoded by PSY (AT5G17230); evidence: PMID 8016277, 9351247, 12805607. Note: Phytoene synthase (PSY) catalyzes the committed step to carotenoids. The enzyme converts all-trans-geranyl-geranyl diphosphate, produced by the upstream methylerythritol phosphate pathway and geranylgeranyl pyrophosphate synthase, to 15-cis-phytoene. A cDNA encoding phytoene synthase (PSY) was isolated from Arabidopsis thaliana based on the PSY1 cDNA of tomato. Phytoene synthase catalyzes the dimerization of two molecules of geranylgeranyl pyrophosphate to phytoene. The PSY gene was overexpressed in Arabidopsis seedlings resulting in a significant increase of one the phytoene successor intermediate β-carotene. It has been demonstrated in phytochrome mutants of Arabidopsis thaliana that the expression of PSY is under the control of phytochrome.
   enzyme: phytoene synthase [Zea mays], encoded by PSY1 (GRMZM2G300348); evidence: PMID 12354969, 8722797, 15793573. Note: The PSY1 gene of maize (originally named Y1 for the phenotype of yellow endosperm) was the first carotenoid biosynthetic gene isolated from a monocotyledonous plant, although its exact function was not known at the time. The gene was subsequently sequenced and found to encode phytoene synthase. The cDNA was later stably transformed, along with several homologous genes from other organisms, into inherently carotenogenic maize callus, and the performance of the various PSY genes was estimated in terms of both the absolute amounts of carotenoid produced and in the proportion of highly colored calli. The Maize gene was found to be the most efficacious, with a high carotenoid content, and was thus chosen to be used in the construction of an improved Golden Rice strain (β-carotene-producing rice).
   enzyme: phytoene synthase [Narcissus pseudonarcissus], encoded by PSY; located in thylakoid membrane; evidence: PMID 8953242, 8653112, 9288918, 10634784. Note: A cDNA encoding phytoene synthase was cloned from a Narcissus pseudonarcissus flower cDNA library, and the corresponding protein was overexpressed in insect cells using the baculovirus lipofection system. The protein contains an N-terminal transit peptide, and a version in which that sequence has been removed had a much higher activity than the full-length enzyme. The shortened form bound quantitatively to lipid bilayers, and required galactolipids for catalytic activity. Antibodies raised against the recombinant enzyme revealed the presence of two distinct forms of the protein in the cells - a membrane-bound active form and a soluble inactive form, present in the chromoplast stroma. The soluble form forms a protein complex that also conrtains a 70-kDa heat-shock-protein (Hsp70) protein. The soluble form can associate with protein-free liposomal membranes made from chromoplast lipids, and upon addition of FAD becomes active. Once activated, FAD is not required for continuing activity. In a different study the cDNA was cloned and used for in vitro transcription and translation. The recombinant protein was imported into isolated pea chloroplasts, resulting in its truncation by 3kD, and its localization was studied. It was shown that upon import the protein binds specifically to thylakoid membranes. It has been suggested that phytoene synthase form a complex with phytoene desaturase in the stroma prior to binding to the membranes. In a later study, the gene was cloned into rice, as part of engineering an β-carotene synthetic pathway into the rice endosperm (the resulting strain known as Golden Rice).
   enzyme: phytoene synthase [Chlamydomonas reinhardtii], encoded by g1866.t1

Identifier: CAROTENOID-PWY
Pathway class: C40 Carotenoid Biosynthesis
Sub-pathways: neoxanthin biosynthesis; violaxanthin, antheraxanthin and zeaxanthin interconversion; zeaxanthin biosynthesis; trans-lycopene biosynthesis II (oxygenic phototrophs and green sulfur bacteria); lutein biosynthesis; α-carotene biosynthesis; β-carotene biosynthesis
Linked pathways: zeaxanthin -> crocetin biosynthesis; β-carotene -> canthaxanthin biosynthesis -> astaxanthin biosynthesis (bacteria, fungi, algae); δ-carotene -> lactucaxanthin biosynthesis; antheraxanthin -> capsanthin and capsorubin biosynthesis
Expected taxonomic range: Cyanobacteriota; Rhodophyta; Viridiplantae
References: PMID 16669781, 11312131, 16621640, 15012246, 10205893, 8837512, 11029576, 10725601

Summary:
General information: Carotenoids with cyclic ends are integral constituents of plants, algae and cyanobacteria photosynthetic reaction centers. Animals, including humans, cannot synthesize carotenoids, although they are an essential source of retinoids and vitamin A. These isoprenoids pigments are lipid-soluble and are involved in a variety of functions including: protection against photooxidative stress through energy-dissipation of excess light absorbed by the antenna pigments; light-harvest for photosynthesis; the prominent lutein, as well as zeaxanthin, are involved in the reduction of cataract and macular degeneration; others are exploited as coloring agents in flowers and fruits to attract pollinators (and in industry as food colorant) and agents of seed dispersal; finally they are precursors for the plant growth hormone abscisic acid and vitamin A (for a succinct review of the applications of carotenoids, see [PMID 15012246]). Carotenoids are C40 isoprenoids which consist of eight isoprene units and can be divided in two major groups: carotene and xanthophylls. Carotenes are linear or cyclized hydrocarbons such as lycopene, α-carotene and β-carotene. Xanthophylls are oxygenated derivatives (epoxy, keto or hydroxyl groups) of carotenes; for example: lutein, zeaxanthin. The carotenoid composition varies from species to species; the concentration and composition of xanthophylls are affected by light intensity and the accumulation of specific carotenoids in fruit and flower chromoplasts is a highly, developmentally regulated process [PMID 12232210, 8485401]. Important carotenoids variations are observed during fruit ripening (for review, see [PMID 10205893]). Higher plant chloroplasts typically accumulate lutein, β-carotene, violaxanthin and neoxanthin in the thylakoid membrane-bound photosystems [PMID 1885603]. β-Carotene is generally found in the reaction center where it plays a critical photoprotective role by quenching triplet chlorophyll and singlet oxygen, and can undergo rapid degradation during photooxidation. Adjacent to the reaction centers, in the core complex proteins, β-carotene and lutein can be found [PMID 1885603, 8444169]. Finally, the surrounding antenna complexes contain xanthophylls (lutein, violaxanthin and neoxanthin) [PMID 1885603, 8444169]. In the chromoplasts of ripening fruits and flower petals, and in the chloroplasts of senescing leaves, the carotenoids are found in membranes or in oil bodies or other structures within the stroma. This pathway: The carotenoid pigments are synthesized in the plastids of plants where it is derived from the pathways of isoprenoid biosynthesis (for review, see [PMID 15012246]). More specifically, the first committed step of carotenoid biosynthesis is that of the formation of phytoene from geranylgeranyl diphosphate, obtained from the superpathway of geranylgeranyl pyrophosphate biosynthesis II (via MEP). This conversion is in fact a two-step reaction catalyzed by the enzyme phytoene synthase. Phytoene then undergoes a series of four desaturation reactions leading to the formation of all-trans-lycopene via all-trans phytofluene, all-trans-ζ-carotene, all-trans neurosporene. Although the desaturation steps use all-trans compounds in bacteria, plants accumulate small amounts of cis-carotenes indicative of additional cis-to-trans isomerization steps (see note below). An important branch-point in the biosynthesis of carotenoids lies in the cyclization of the linear, pink all-trans-lycopene into carotenes with all-β-, all-ε- or mixed β and ε rings. Carotenoids with two ε rings are, however, rarely observed in plants and algae, and, when detected, are usually found in trace amounts; lettuce is a rare example of plants known to accumulate substantial amounts of bicyclic ε ring carotenoids (see lactucaxanthin biosynthesis). The cyclization reaction are catalyzed by lycopene β- or ε-cyclases. These cyclases all share an amino acid sequence signature that is conserved in those enzymes and binds dinucleotides such as FAD and NADP [PMID 8837512], but otherwise share little resemblance. The formation of α-carotene from lycopene is likely to proceed by the addition of a β-ring to δ-carotene. The alternative route (addition of an ε-ring to γ-carotene) appears unlikely as the ε-cyclase does not seem to be able to add a second ε ring to the monocyclic δ-carotene [PMID 8837512]. Finally, the carotenes are oxygenated in various ways (hydroxylation, epoxydation, de-epoxidation) to form xanthophylls which comprise most of the carotenoid pigments in the thylakoid membrane of plants. Hydroxylations play an important role in the oxygenation of carotenes and are catalyzed by hydroxylases acting specifically onto β or ε rings. It has been postulated that the regulation of ε-cyclase, possibly through control of gene expression, determines xanthophylls composition in leaves and other plant tissues, since its products (δ-carotene) is destined to the α-carotene branch [PMID 10205893]. In photosynthetic tissues, carotenoids generally occur as their stable trans configuration. For neoxanthin, however, it would appear that the 9'-cis isomer: 9'-cis-neoxanthin, is favored in photosynthetic tissues, while trans-neoxanthin preferentially accumulates in non-photosynthetic plant tissues or plants grown in the dark or under low light conditions [PMID 11029576]. It has been postulated that a Δ9'-neoxanthin isomerase may exist in spinach [PMID 10725601]; moreover, while both isomers were detected during the characterization of the tomato neoxanthin synthase, the authors deemed the isomerization unlikely to be due to the activity of the enzyme per se [PMID 11029576]. Important note on cis-to-trans isomerization for plants carotenoid biosynthesis: The carotenoid biosynthesis pathway is shown here with all its compounds in their trans configuration. Recent data suggests, however, that carotenoid biosynthesis in plants proceeds via the cis-to-trans isomerization of various carotenes during the desaturation process [PMID 11884678, 11884677, 15557094]. A number of plant enzyme with carotenoid isomerase activity have been described that can catalyze various cis-to-trans isomerization reactions exemplified by: prolycopene => all-trans-lycopene.
